Class: enzyme

Ligands:
1. Approved drug: niraparib (inhibitor, binding; pIC50 8.7; human; PMID 19873981)
2. Approved drug: olaparib (inhibitor, inhibition; pIC50 9.0; human; PMID 18800822, 12857389)
3. Approved drug: pamiparib (inhibitor, inhibition; pIC50 9.1; human; PMID 33264017)
4. Approved drug: talazoparib (inhibitor, inhibition; human; PMID 25195882)
5. AZ1366 (inhibitor, inhibition; pIC50 6.6; human; PMID 25815142)
6. MC2050 (inhibitor, inhibition; pIC50 6.3; human)
7. MC2050 (inhibitor, inhibition; pIC50 5.7; human; PMID 21365766)
8. PARP1 inhibitor (S)-G9 (inhibitor, inhibition; pIC50 7.6; human)
9. compound 10b [PMID: 26222319] (inhibitor, inhibition; pKd 6.9; human; PMID 26222319)
10. compound 5 [Tomassi et al., 2020] (inhibitor, inhibition; pIC50 7.4; human)
11. palacaparib (inhibitor, inhibition; pIC50 4.0; human)
12. saruparib (inhibitor, inhibition; pIC50 5.8; human)

Target: poly(ADP-ribose) polymerase 2
Family: Poly ADP-ribosylating PARPs and poly(ADP-ribose) glycohydrolase
Genes: human PARP2; mouse Parp2; rat Parp2